Tbx5: innate immunity interactions
Curated in InnateDB. Organism: Mus musculus.

- Tbx5 interacts with Cdk2 (physical association; Cdk2 dna). chromatin immunoprecipitation assay, heart ventricle, PMID 24858909
- Tbx5 interacts with Cdk4 (physical association; Cdk4 dna). chromatin immunoprecipitation assay, heart ventricle, PMID 24858909
- Tbx5 interacts with Gata4 (physical association). anti bait coimmunoprecipitation, heart ventricle, PMID 24858909